EC 2.3.1.300: branched-chain beta-ketoacyl-[acyl-carrier-protein] synthase (BRENDA)
Reaction: (2S)-2-methylbutanoyl-CoA + a malonyl-[acyl-carrier protein] = a (4S)-4-methyl-3-oxohexanoyl-[acyl-carrier-protein] + CoA + CO2
Class: Transferases > Acyltransferases > Transferring groups other than aminoacyl groups
Synonyms: 3-oxoacyl-[acyl-carrier-protein] synthase, FabH, FabH1, FabH2, FabHA, FabHB, KAS III, LMRG_01630
BRENDA pathways: lipid metabolism
MetaCyc pathways: anteiso-branched-chain fatty acid biosynthesis; even iso-branched-chain fatty acid biosynthesis; fatty acid biosynthesis initiation (type II); odd iso-branched-chain fatty acid biosynthesis; streptorubin B biosynthesis

Protein:
- A0A2B7IGT3 (cf. EC 2.3.1.180); Cutibacterium acnes, Cutibacterium acnes KPA171202 [Cheon 2019]
- fabH (C0LNR0) (cf. EC 2.3.1.180); Listeria monocytogenes serotype 1/2a, Listeria monocytogenes serotype 1/2a 10403S [Singh 2009]
- fabH (Q4URQ0) (cf. EC 2.3.1.180); Xanthomonas campestris pv. campestris [Yu 2016]
- fabH (Q54206) (cf. EC 2.3.1.180); Streptomyces glaucescens [Han 1998]
- fabHB (O07600), fabHA (O34746) (fabHB (O07600): isoform FabH2, Cf. EC 2.3.1.180); Bacillus subtilis, Bacillus subtilis 168 [Choi 2000]

Natural substrates and products:
- enzyme demonstrates both beta-ketoacyl-acyl carrier protein synthase activity and acyl coenzyme A:acyl carrier protein transacylase activity in a 1:0.12 ratio; Streptomyces glaucescens [Han 1998]
- (2S)-2-methylbutanoyl-CoA + malonyl-[acyl-carrier protein] -> (4S)-4-methyl-3-oxohexanoyl-[acyl-carrier-protein] + CoA + CO2; Streptomyces glaucescens [Han 1998]
- 2-methylpropanoyl-CoA + malonyl-[acyl-carrier protein] -> 4-methyl-3-oxopentanoyl-[acyl-carrier-protein] + CoA + CO2; Streptomyces glaucescens [Han 1998]
- 3-methylbutanoyl-CoA + malonyl-[acyl-carrier protein] -> ethyl-3-oxohexanoyl-[acyl-carrier-protein] + CoA + CO2; Streptomyces glaucescens [Han 1998]
- acetyl-CoA + malonyl-[acyl-carrier protein] -> 3-oxobutanoyl-[acyl-carrier protein] + CoA + CO2; Streptomyces glaucescens [Han 1998]
- butanoyl-CoA + malonyl-[acyl-carrier protein] -> 3-oxohexanoyl-[acyl-carrier-protein] + CoA + CO2; Streptomyces glaucescens [Han 1998]
- isobutanoyl-CoA + malonyl-[acyl-carrier protein] -> 5-methyl-3-oxohexanoyl-[acyl-carrier-protein] + CoA + CO2; Streptomyces glaucescens [Han 1998]

Substrates and products:
- FabH in addition uses acetyl-CoA, butanoyl-CoA, hexanoyl-CoA, octanoyl-CoA, or decanoyl-CoA as a primer as a primer to initiate fatty acid synthesis, reaction of EC 2.3.1.180, and also condenses short-chain acyl-ACPs with malonyl-ACP to produce longer acyl-ACPs; Xanthomonas campestris pv. campestris [Yu 2016]
- KAS III has distinctive substrate specificity and uses branched-chain acyl-CoA as well as long-chain acyl-CoA. KAS III can use butanoyl-, isobutanoyl-, and hexanoyl-CoA as preferred substrates over acetyl-CoA (reaction of EC 32.3.1.180); Cutibacterium acnes, Cutibacterium acnes KPA171202 [Cheon 2019]
- the order of catalytic efficiency (in decreasing order) is: 2-methylbutyryl-CoA, isovaleryl-CoA, isobutyryl-CoA, acetyl-CoA; Listeria monocytogenes serotype 1/2a, Listeria monocytogenes serotype 1/2a 10403S [Singh 2009]
- (2S)-2-methylbutanoyl-CoA + malonyl-[acyl-carrier protein] -> (4S)-4-methyl-3-oxohexanoyl-[acyl-carrier-protein] + CoA + CO2; Listeria monocytogenes serotype 1/2a, Listeria monocytogenes serotype 1/2a 10403S [Singh 2009]
- 2-methylbutanoyl-CoA + malonyl-[acyl-carrier protein] -> 4-methyl-3-oxohexanoyl-[acyl-carrier-protein] + CoA + CO2; Bacillus subtilis [Choi 2000]
- isobutanoyl-CoA + malonyl-[acyl-carrier protein] -> 5-methyl-3-oxohexanoyl-[acyl-carrier-protein] + CoA + CO2; Cutibacterium acnes, Cutibacterium acnes KPA171202, Bacillus subtilis, Xanthomonas campestris pv. campestris [Cheon 2019, Choi 2000, Yu 2016]
- isobutanoyl-CoA + malonyl-[acyl-carrier protein] -> ? + CoA + CO2; Listeria monocytogenes serotype 1/2a, Listeria monocytogenes serotype 1/2a 10403S [Singh 2009]
- isohexanoyl-CoA + malonyl-[acyl-carrier protein] -> ? + CoA + CO2; Cutibacterium acnes, Cutibacterium acnes KPA171202 [Cheon 2019]
- isovaleryl-CoA + malonyl-[acyl-carrier protein] -> ? + CoA + CO2; Listeria monocytogenes serotype 1/2a, Listeria monocytogenes serotype 1/2a 10403S, Bacillus subtilis, Xanthomonas campestris pv. campestris [Singh 2009, Choi 2000, Yu 2016]

Inhibitors (-):
- thiolactomycin (0.02 mM, about 50% inhibition); Streptomyces glaucescens [Han 1998]

KM:
- 0.0004 mM for isobutanoyl-CoA (pH 7, 30°C); Streptomyces glaucescens [Han 1998]
- 0.0006 mM for butanoyl-CoA (pH 7, 30°C); Streptomyces glaucescens [Han 1998]
- 0.003 mM for acetyl-CoA (pH 7, 30°C); Streptomyces glaucescens [Han 1998]
- 0.0037 mM for malonyl-[acyl-carrier protein] (pH 7, 30°C); Streptomyces glaucescens [Han 1998]
- 0.0053 mM for isovaleryl-CoA (pH 7, 30°C); Listeria monocytogenes serotype 1/2a [Singh 2009]
- 0.0063 mM for (2S)-2-methylbutanoyl-CoA (pH 7, 10°C); Listeria monocytogenes serotype 1/2a [Singh 2009]
- 0.011 mM for (2S)-2-methylbutanoyl-CoA (pH 7, 30°C); Listeria monocytogenes serotype 1/2a [Singh 2009]
- 0.0169 mM for isovaleryl-CoA (pH 7, 10°C); Listeria monocytogenes serotype 1/2a [Singh 2009]
- 0.0243 mM for isobutanoyl-CoA (pH 7, 30°C); Listeria monocytogenes serotype 1/2a [Singh 2009]
- 0.0307 mM for isobutanoyl-CoA (pH 7, 10°C); Listeria monocytogenes serotype 1/2a [Singh 2009]

kcat:
- 0.018 s-1 for isovaleryl-CoA (pH 7, 10°C); Listeria monocytogenes serotype 1/2a [Singh 2009]
- 0.047 s-1 for (2S)-2-methylbutanoyl-CoA (pH 7, 10°C); Listeria monocytogenes serotype 1/2a [Singh 2009]
- 0.102 s-1 for isobutanoyl-CoA (pH 7, 10°C); Listeria monocytogenes serotype 1/2a [Singh 2009]
- 0.12 s-1 for isovaleryl-CoA (pH 7, 30°C); Listeria monocytogenes serotype 1/2a [Singh 2009]
- 0.32 s-1 for isobutanoyl-CoA (pH 7, 30°C); Listeria monocytogenes serotype 1/2a [Singh 2009]
- 0.46 s-1 for (2S)-2-methylbutanoyl-CoA (pH 7, 30°C); Listeria monocytogenes serotype 1/2a [Singh 2009]

kcat/KM:
- 0.003 mM-1 s-1 for isobutanoyl-CoA (pH 7, 10°C); Listeria monocytogenes serotype 1/2a [Singh 2009]
- 0.007 mM-1 s-1 for (2S)-2-methylbutanoyl-CoA (pH 7, 10°C); Listeria monocytogenes serotype 1/2a [Singh 2009]
- 0.013 mM-1 s-1 for isobutanoyl-CoA (pH 7, 30°C); Listeria monocytogenes serotype 1/2a [Singh 2009]
- 0.017 mM-1 s-1 for isovaleryl-CoA (pH 7, 10°C); Listeria monocytogenes serotype 1/2a [Singh 2009]
- 0.023 mM-1 s-1 for isovaleryl-CoA (pH 7, 30°C); Listeria monocytogenes serotype 1/2a [Singh 2009]
- 0.042 mM-1 s-1 for (2S)-2-methylbutanoyl-CoA (pH 7, 30°C); Listeria monocytogenes serotype 1/2a [Singh 2009]

Specific activity:
- 0.149 µmol/min/mg (substrate isobutanoyl-CoA, pH 7, 37°C); Bacillus subtilis [Choi 2000]
- 0.155 µmol/min/mg (substrate 2-methylbutanoyl-CoA, pH 7, 37°C); Bacillus subtilis [Choi 2000]
- 0.162 µmol/min/mg (substrate isovaleryl-CoA, pH 7, 37°C); Bacillus subtilis [Choi 2000]
- 0.79 µmol/min/mg (substrate 2-methylbutanoyl-CoA, pH 7, 37°C); Bacillus subtilis [Choi 2000]
- 11350 µmol/min/mg (substrate isobutanoyl-CoA, pH 7, temperature not specified in the publication); Xanthomonas campestris pv. campestris [Yu 2016]
- 17350 µmol/min/mg (substrate isovaleryl-CoA, pH 7, temperature not specified in the publication); Xanthomonas campestris pv. campestris [Yu 2016]

Function:
- physiological function (FabH is able to condense branched-chain acyl-CoAs with malonyl-ACP to initiate branched-chain fatty acid synthesis. The fabH gene is essential for growth of Xanthomonas campestris. It can be replaced with Escherichia coli fabH, and transgenic strains mutants fail to produce branched-chain fatty acids. Xanthomonas campestris FabH mutants lost the ability to produce cis-11-methyl-2-dodecenoic acid); Xanthomonas campestris pv. campestris [Yu 2016]
- physiological function (FabH is responsible for initiating both straight- and branched-chain fatty acid biosynthesis in Streptomyces glaucescens and the ratio of the various fatty acids produced will be dictated by the ratios of the various acyl-CoA substrates that can react with FabH); Streptomyces glaucescens [Han 1998]

Variants:
- C122A (mutation of active-site residue, mutant displays much improved solubility); Cutibacterium acnes [Cheon 2019]

Subunits:
- x * 39800, SDS-PAGE, His-tagged recombinant protein; Bacillus subtilis [Choi 2000]
- x * 42700, SDS-PAGE, His-tagged recombinant protein; Bacillus subtilis [Choi 2000]
- dimer (2 * 37000, SDS-PAGE); Streptomyces glaucescens [Han 1998]

Molecular weight:
- 72000 Da (gel filtration); Streptomyces glaucescens [Han 1998]

pH optimum:
- 6.6-7.7; Streptomyces glaucescens [Han 1998]

Crystal structure:
- mutant C122A, to 1.9 A resolution; Cutibacterium acnes [Cheon 2019]

Cloning:
- expression in Escherichia coli; Listeria monocytogenes serotype 1/2a, Streptomyces glaucescens [Singh 2009, Han 1998]

Names used:
- 3-oxoacyl-[acyl-carrier-protein] synthase; Streptomyces glaucescens [Han 1998]
- FabH; Cutibacterium acnes, Streptomyces glaucescens [Cheon 2019, Han 1998]
- FabH1; Bacillus subtilis [Choi 2000]
- FabH2; Bacillus subtilis [Choi 2000]
- FabHA; Bacillus subtilis [Choi 2000]
- FabHB; Bacillus subtilis [Choi 2000]
- KAS III; Cutibacterium acnes [Cheon 2019]
- LMRG_01630; Listeria monocytogenes serotype 1/2a [Singh 2009]

References:
[Cheon 2019] Cheon, D.; Lee, W.; Lee, Y.; Lee, J.; Kim, Y. Structural basis of branched-chain fatty acid synthesis by Propionibacterium acnes beta-ketoacyl acyl carrier protein synthase (2019), Biochem. Biophys. Res. Commun., 509, 322-328 .
[Singh 2009] Singh, A.; Zhang, Y.; Zhu, K.; Subramanian, C.; Li, Z.; Jayaswal, R.; Gatto, C.; Rock, C.; Wilkinson, B. FabH selectivity for anteiso branched-chain fatty acid precursors in low-temperature adaptation in Listeria monocytogenes (2009), FEMS Microbiol. Lett., 301, 188-192 .
[Han 1998] Han, L.; Lobo, S.; Reynolds, K. Characterization of beta-ketoacyl-acyl carrier protein synthase III from Streptomyces glaucescens and its role in initiation of fatty acid biosynthesis (1998), J. Bacteriol., 180, 4481-4486 .
[Choi 2000] Choi, K.; Heath, R.; Rock, C. beta-Ketoacyl-acyl carrier protein synthase III (FabH) is a determining factor in branched-chain fatty acid biosynthesis (2000), J. Bacteriol., 182, 365-370 .
[Yu 2016] Yu, Y.; Hu, Z.; Dong, H.; Ma, J.; Wang, H. Xanthomonas campestris FabH is required for branched-chain fatty acid and DSF-family quorum sensing signal biosynthesis (2016), Sci. Rep., 6, 32811 .